Curated chemical-gene interactions, Comparative Toxicogenomics Database
Organism: Pimephales promelas

The compound results in decreased expression of mRNA:
- ASPA (PMID 21718662)

The compound affects the expression of mRNA:
- PVALB (PMID 21718662)

Compound: bifenthrin (MeSH C099952)
